dazomet
Danio rerio, Comparative Toxicogenomics Database, MeSH C012864

Effects on cell and tissue processes:
- dazomet results in decreased notochord morphogenesis, in Notochord (PMID 24136191)
